Organism: Pseudomonas syringae pv. syringae (strain B728a)

Member: Glycogen synthase, gene glgA (Psyr_2992), UniProt Q4ZS46, EC 2.4.1.21
  [(1->4)-alpha-D-glucosyl](n) + ADP-alpha-D-glucose = [(1->4)-alpha-D-glucosyl](n+1) + ADP + H(+) [RHEA:18189]
  Evidence for the pathway: by sequence model
Member: 1,4-alpha-glucan branching enzyme GlgB, gene glgB (Psyr_2491), UniProt Q4ZTJ2, EC 2.4.1.18
  Transfers a segment of a (1->4)-alpha-D-glucan chain to a primary hydroxy group in a similar glucan chain.
  Evidence for the pathway: by sequence model

Pathway: glycogen biosynthesis (glycan biosynthesis) in Pseudomonas syringae pv. syringae (strain B728a).
